# (24R,25R)-3alpha,7alpha,24-trihydroxy-5beta-cholestanoyl-CoA hydro-lyase [(24E)-3alpha,7alpha-dihydroxy-5beta-cholest-24-enoyl-CoA-forming]
KEGG reaction R04809

Equation
(24E)-3alpha,7alpha-Dihydroxy-5beta-cholest-24-enoyl-CoA + H2O <=> (24R,25R)-3alpha,7alpha,24-Trihydroxy-5beta-cholestanoyl-CoA

Compounds
* H2O (C00001, H2O)
* (24E)-3alpha,7alpha-Dihydroxy-5beta-cholest-24-enoyl-CoA (C05447, C48H78N7O19P3S)
* (24R,25R)-3alpha,7alpha,24-Trihydroxy-5beta-cholestanoyl-CoA (C05448, C48H80N7O20P3S)

Substrate-product pairs
* (24E)-3alpha,7alpha-Dihydroxy-5beta-cholest-24-enoyl-CoA / (24R,25R)-3alpha,7alpha,24-Trihydroxy-5beta-cholestanoyl-CoA (RC01217)

Pathways
* Primary bile acid biosynthesis (map00120)
* Metabolic pathways (map01100)

Modules
* Bile acid biosynthesis, cholesterol => cholate/chenodeoxycholate (M00104)
* beta-Oxidation, peroxisome, tri/dihydroxycholestanoyl-CoA => choloyl/chenodeoxycholoyl-CoA (M00862)

Enzymes
* 3alpha,7alpha,12alpha-trihydroxy-5beta-cholest-24-enoyl-CoA hydratase (EC 4.2.1.107)

Orthologs
* (3R)-3-hydroxyacyl-CoA dehydrogenase / 3a,7a,12a-trihydroxy-5b-cholest-24-enoyl-CoA hydratase / enoyl-CoA hydratase 2 (HSD17B4, K12405): human HSD17B4

References
* Russell DW. The enzymes, regulation, and genetics of bile acid synthesis. Annu Rev Biochem 72:137-74 (2003) PMID:12543708
* Kurosawa T et al. Conjugation reactions catalyzed by bifunctional proteins related to beta-oxidation in bile acid biosynthesis. Steroids 66:107-14 (2001) PMID:11146090
